Ovarian clear cell cancer carcinogenesis
From clinical management to personalized medicine: novel therapeutic approaches for ovarian clear cell cancer. Zesi Liu, et al. J Ovarian Res. 2024;17(NA). PMC10860311, F1

Schematic overview of ovarian clear cell cancer carcinogenesis. A Ovarian Clear Cell Cancer Progression; B Genetic alterations; C Five main signalling pathway in carcinogenesis. Shed menstrual endometrium leaves the cavity and retrograde along the fallopian tube to the ovary. The microenvironment of ectopic endometrial cells contains a large amount of fragmented erythrocytes which in turn releases a large amount of ions leading to stronger oxidative stress and more IL-6 production, stimulating cellular. At the same time, there is a higher mutational burden compared to normal endometrial cells, with common mutations including ARID1A, PIK3CA, PTEN, and KRAS. The five major pathways involved in carcinogenesis to OCCC include: PI3K-AKT-mTOR pathway, HIF-1α-VEGF pathway, IL-6-STAT3 pathway and MAPK pathway and HNF-1β pathway. In addition, lymphatic, hematogenous, and peritoneal implantation metastasis are common metastatic pathways in advanced ovarian clear cell carcinoma

Text mining of the figure suggests these Homo sapiens genes: ARID1A, PIK3CA, PTEN
